probable aminoacyl-transfer RNA synthetase (class I) (PA4724); also called yadB

Organism: Pseudomonas aeruginosa PAO1
Location: Cytoplasmic
General function: tRNA modification, tRNA aminoacylation
Specific function: nucleotide binding, ligase activity, forming aminoacyl-tRNA and related compounds, ATP binding

Reactions
tRNAs-Asp-with-queuosine + ATP + L-glutamate => tRNAs-with-glutamylated-queuosine + AMP + diphosphate + Hydrogen ion

Gene Ontology
Component: cytoplasm
Function: nucleotide binding; ligase activity, forming aminoacyl-tRNA and related compounds; ATP binding
Process: tRNA modification; tRNA aminoacylation